estradiol 3-benzoate
Mus musculus, Comparative Toxicogenomics Database, MeSH C074283

Estradiol 3-benzoate results in decreased expression of mRNA:
- Cga, Fshb, Gnrhr, Lhb (PMID 15223135)
- Acvr2b (PMID 14994273)

Estradiol 3-benzoate binds to protein:
- Esr1 (PMID 11162928)

Estradiol 3-benzoate results in increased expression of mRNA:
- Lhcgr (PMID 15223135)

Interactions in context:
- CYP19A1 protein affects the susceptibility to estradiol 3-benzoate (PMID 16884724)
- [estradiol 3-benzoate co-treated with Progesterone] results in increased abundance of FOS protein (PMID 22577852)
- [estradiol 3-benzoate co-treated with Progesterone] results in increased abundance of LHB protein (PMID 22577852)
- estradiol 3-benzoate inhibits the reaction [Methamphetamine results in decreased expression of SLC6A3 mRNA] (PMID 15249736)
- estradiol 3-benzoate inhibits the reaction [Methamphetamine results in decreased expression of SLC6A3 protein] (PMID 15249736)
